ADRA1D
Type: protein
Organism: Homo sapiens
Identifier: P25100
Protein name: Alpha-1D adrenergic receptor

Curated causal relations that act on it:
- (R)-adrenaline (small molecule) up-regulates the activity of ADRA1D by chemical activation.
  Evidence (PMID 7651358; Cricetulus griseus, CHO cell): Membrane preparations from CHO cells stably transfected with the cloned human a1-AR genes showed saturable binding of ['251]HEAT; Bm,,ı values were 1.3 ± 0.2, 5.5 ± 0.1, and 1.1 ± 0.1 pmol/mg of protein, with Kd values of 110 ± 21, 60 ± 1, and 300 ± 26 ıM (three experiments each), for the ala-, alb-, and ald-ARS, respectively. The potencies of a1-AR agonists and antagonists at the cloned human a1-ARs are shown in Table 1.
- (R)-noradrenaline (small molecule) up-regulates the activity of ADRA1D by chemical activation.
  Evidence (PMID 7651358; Cricetulus griseus, CHO cell): Membrane preparations from CHO cells stably transfected with the cloned human a1-AR genes showed saturable binding of ['251]HEAT; Bm,,ı values were 1.3 ± 0.2, 5.5 ± 0.1, and 1.1 ± 0.1 pmol/mg of protein, with Kd values of 110 ± 21, 60 ± 1, and 300 ± 26 ıM (three experiments each), for the ala-, alb-, and ald-ARS, respectively. The potencies of a1-AR agonists and antagonists at the cloned human a1-ARs are shown in Table 1.
  Evidence (PMID 31160049; Homo sapiens, HEK-293A cell; Ligand-GPCR dataset): Here we systematically quantified ligand-induced interactions between 148 GPCRs and all 11 unique G alpha subunit C-termini. For each receptor, we probed chimeric G alpha subunit activation via a transforming growth factor-alpha (TGF alpha) shedding response in HEK293 cells lacking endogenous Gq/11- and G12/13- signaling.   We defined positive coupling if any member of the subfamily scored LogRAi ≥ -1 and negative coupling if all of the members scored LogRAi < -1 (Figure 3A-B). ROC analysis gives AUC = 0.78 (Figure S4A) when considering high-confidence known coupling data and suggested a threshold of LogRAi ≥ -1.0 for defining true couplings.   The score associated to this interaction has a LogRAi ≥ -1.0.
- (S)-adrenaline (small molecule) up-regulates the activity of ADRA1D by chemical activation.
  Evidence (PMID 7651358; Cricetulus griseus, CHO cell): Membrane preparations from CHO cells stably transfected with the cloned human a1-AR genes showed saturable binding of ['251]HEAT; Bm,,ı values were 1.3 ± 0.2, 5.5 ± 0.1, and 1.1 ± 0.1 pmol/mg of protein, with Kd values of 110 ± 21, 60 ± 1, and 300 ± 26 ıM (three experiments each), for the ala-, alb-, and ald-ARS, respectively. The potencies of a1-AR agonists and antagonists at the cloned human a1-ARs are shown in Table 1.
- methoxamine (chemical) up-regulates the activity of ADRA1D by chemical activation.
  Evidence (PMID 7651358; Cricetulus griseus, CHO cell): Membrane preparations from CHO cells stably transfected with the cloned human a1-AR genes showed saturable binding of ['251]HEAT; Bm,,ı values were 1.3 ± 0.2, 5.5 ± 0.1, and 1.1 ± 0.1 pmol/mg of protein, with Kd values of 110 ± 21, 60 ± 1, and 300 ± 26 ıM (three experiments each), for the ala-, alb-, and ald-ARS, respectively. The potencies of a1-AR agonists and antagonists at the cloned human a1-ARs are shown in Table 1.
- oxymetazoline (chemical) up-regulates the activity of ADRA1D by chemical activation.
  Evidence (PMID 7651358; Cricetulus griseus, CHO cell): Membrane preparations from CHO cells stably transfected with the cloned human a1-AR genes showed saturable binding of ['251]HEAT; Bm,,ı values were 1.3 ± 0.2, 5.5 ± 0.1, and 1.1 ± 0.1 pmol/mg of protein, with Kd values of 110 ± 21, 60 ± 1, and 300 ± 26 ıM (three experiments each), for the ala-, alb-, and ald-ARS, respectively. The potencies of a1-AR agonists and antagonists at the cloned human a1-ARs are shown in Table 1.
- (4S)-2,6-dimethyl-4-(3-nitrophenyl)-1,4-dihydropyridine-3,5-dicarboxylic acid O5-[3-(4,4-diphenyl-1-piperidinyl)propyl] ester O3-methyl ester (chemical) down-regulates the activity of ADRA1D by chemical inhibition.
  Evidence (PMID 7651358; Cricetulus griseus, CHO cell): Membrane preparations from CHO cells stably transfected with the cloned human a1-AR genes showed saturable binding of ['251]HEAT; Bm,,ı values were 1.3 ± 0.2, 5.5 ± 0.1, and 1.1 ± 0.1 pmol/mg of protein, with Kd values of 110 ± 21, 60 ± 1, and 300 ± 26 ıM (three experiments each), for the ala-, alb-, and ald-ARS, respectively. The potencies of a1-AR agonists and antagonists at the cloned human a1-ARs are shown in Table 1.
- 8-[2-[4-(2-methoxyphenyl)-1-piperazinyl]ethyl]-8-azaspiro[4.5]decane-7,9-dione (chemical) down-regulates ADRA1D by chemical inhibition.
  Evidence (Other; Homo sapiens; Selleck)
- N-(2,3-dihydro-1,4-benzodioxin-2-ylmethyl)-2-(2,6-dimethoxyphenoxy)ethanamine (chemical) down-regulates the activity of ADRA1D by chemical inhibition.
  Evidence (PMID 7651358; Cricetulus griseus, CHO cell): Membrane preparations from CHO cells stably transfected with the cloned human a1-AR genes showed saturable binding of ['251]HEAT; Bm,,ı values were 1.3 ± 0.2, 5.5 ± 0.1, and 1.1 ± 0.1 pmol/mg of protein, with Kd values of 110 ± 21, 60 ± 1, and 300 ± 26 ıM (three experiments each), for the ala-, alb-, and ald-ARS, respectively. The potencies of a1-AR agonists and antagonists at the cloned human a1-ARs are shown in Table 1.
- phentolamine (chemical) down-regulates the activity of ADRA1D by chemical inhibition.
  Evidence (PMID 7651358; Cricetulus griseus, CHO cell): Membrane preparations from CHO cells stably transfected with the cloned human a1-AR genes showed saturable binding of ['251]HEAT; Bm,,ı values were 1.3 ± 0.2, 5.5 ± 0.1, and 1.1 ± 0.1 pmol/mg of protein, with Kd values of 110 ± 21, 60 ± 1, and 300 ± 26 ıM (three experiments each), for the ala-, alb-, and ald-ARS, respectively. The potencies of a1-AR agonists and antagonists at the cloned human a1-ARs are shown in Table 1.
- prazosin (chemical) down-regulates the activity of ADRA1D by chemical inhibition.
  Evidence (PMID 7651358; Cricetulus griseus, CHO cell): Membrane preparations from CHO cells stably transfected with the cloned human a1-AR genes showed saturable binding of ['251]HEAT; Bm,,ı values were 1.3 ± 0.2, 5.5 ± 0.1, and 1.1 ± 0.1 pmol/mg of protein, with Kd values of 110 ± 21, 60 ± 1, and 300 ± 26 ıM (three experiments each), for the ala-, alb-, and ald-ARS, respectively. The potencies of a1-AR agonists and antagonists at the cloned human a1-ARs are shown in Table 1.
- silodosin (chemical) down-regulates the activity of ADRA1D by chemical inhibition.
  Evidence (PMID 7651358; Cricetulus griseus): Membrane preparations from CHO cells stably transfected with the cloned human a1-AR genes showed saturable binding of ['251]HEAT; Bm,,ı values were 1.3 ± 0.2, 5.5 ± 0.1, and 1.1 ± 0.1 pmol/mg of protein, with Kd values of 110 ± 21, 60 ± 1, and 300 ± 26 ıM (three experiments each), for the ala-, alb-, and ald-ARS, respectively. The potencies of a1-AR agonists and antagonists at the cloned human a1-ARs are shown in Table 1.
- tamsulosin (chemical) down-regulates the activity of ADRA1D by chemical inhibition.
  Evidence (PMID 7651358; Cricetulus griseus, CHO cell): Membrane preparations from CHO cells stably transfected with the cloned human a1-AR genes showed saturable binding of ['251]HEAT; Bm,,ı values were 1.3 ± 0.2, 5.5 ± 0.1, and 1.1 ± 0.1 pmol/mg of protein, with Kd values of 110 ± 21, 60 ± 1, and 300 ± 26 ıM (three experiments each), for the ala-, alb-, and ald-ARS, respectively. The potencies of a1-AR agonists and antagonists at the cloned human a1-ARs are shown in Table 1.
- terazosin (chemical) down-regulates the activity of ADRA1D by chemical inhibition.
  Evidence (PMID 9379432; Homo sapiens): Pharmacological management of benign prostatic hyperplasia (BPH) has most successfully been achieved by administration of α1 antagonists, which function via relaxation of prostatic smooth muscle. Terazosin2 (2), doxazosin3 (3), and alfuzosin4 (4), agents currently approved for this indication